HST3 (SGD:S000005551)
Organism: Saccharomyces cerevisiae S288C
Type: Gene Ontology causal activity model

Annotated activities:
- HST3 has histone deacetylase activity, NAD-dependent; input HHT1 [direct assay: PMID 17977840]
- HST3 acts in replication-born double-strand break repair via sister chromatid exchange [mutant phenotype: PMID 23357952]
- HST3 acts in mRNA transcription [direct assay: PMID 31167142]
- HST3 acts in short-chain fatty acid metabolic process [mutant phenotype: PMID 12618394]
- HST3 acts in DNA-templated transcription [direct assay: PMID 31167142]
- HST3 acts in subtelomeric heterochromatin formation [genetic interaction: PMID 7498786]
- HST3 has zinc ion binding [automatically integrated combinatorial: PMID 30358795]
Other statements:
- HST3 (located in nucleus) [curator inference: PMID 12242223]